KCNN3: innate immunity interactions
Curated in InnateDB. Organism: Homo sapiens.

- APP physically associates with KCNN3 (physical association). protein array, PMID 21832049